MNXR155334: 2-methoxy-6-nonaprenyl-1,4-benzoquinol methylase

Reaction: 2-nonaprenyl-6-methoxy-1,4-benzoquinone + S-adenosyl-L-methionine = 2-nonaprenyl-3-methyl-6-methoxy-1,4-benzoquinone + S-adenosyl-L-homocysteine
Not balanced or not checked.

The same reaction in each source database:
- BiGG COQ5_m (2-methoxy-6-nonaprenyl-1,4-benzoquinol methylase): S-Adenosyl-L-homocysteine + H+ + 2-nonaprenyl-3-methyl-6-methoxy-1,4-benzoquinone = S-Adenosyl-L-methionine + 2-nonaprenyl-6-methoxy-1,4-benzoquinone
